sucrose degradation I (sucrose phosphotransferase)

Source: MetaCyc pathway diagram

Processes:
1. an [HPr protein]-Nπ-phospho-L-histidine + sucrose [extracellular region] => sucrose 6G-phosphate + an [HPr]-L-histidine
   catalysed by: ScrA [plasma membrane]; ScrA [membrane]
2. H2O + sucrose 6G-phosphate => β-D-glucose 6-phosphate + β-D-fructofuranose
   catalysed by: ScrB
3. ATP + β-D-fructofuranose => F6P + H+ + ADP
   catalysed by: Frk; hexokinase; fructokinase-Ib (needs or is activated by K+) (inhibited by D-fructose); fructokinase (recombinant) (inhibited by F6P, D-fructose); fructokinase II (inhibited by D-fructose, ADP, F6P); fructokinase I (inhibited by F6P, D-fructose); hexokinase [chloroplast stroma]; FruK; ScrK; fructokinase-II; fructokinase I; fructokinase / hexokinase; fructokinase-Ia (needs or is activated by K+) (inhibited by D-fructose); Mak

Identifier: SUCUTIL-PWY
